Iron
Sus scrofa, Comparative Toxicogenomics Database, MeSH D007501

Effects on cell and tissue processes:
- Butylated Hydroxytoluene inhibits the reaction [Iron results in increased lipid catabolic process], in Stomach (PMID 3613839)
- Cysteamine inhibits the reaction [Iron results in increased lipid catabolic process], in Stomach (PMID 3613839)
- Glutathione inhibits the reaction [Iron results in increased lipid catabolic process], in Stomach (PMID 3613839)
- Iron results in increased lipid catabolic process, in Stomach (PMID 3613839)
- Quercetin inhibits the reaction [Iron results in increased lipid catabolic process], in Stomach (PMID 3613839)
- Quinacrine inhibits the reaction [Iron results in increased lipid catabolic process], in Stomach (PMID 3613839)
